Regulon: HexR regulon
Organism: Glaciecola sp. HTCC2999
Source: RegPrecise 3
Regulator type: Transcription factor
Regulation mode: repressor (activator)
Size: 11 genes in 6 operons
Method: comparative genomics reconstruction; positions are relative to the first gene's start codon
Biological process: Central carbohydrate metabolism
Effector: 2-keto-3-deoxy-6-phosphogluconate
Regulator family: RpiR
Regulator locus tag: GHTCC_010100004730
Regulog: HexR - Alteromonadales

Regulated operons:
- pykA. Sites: TTGAAAATTAATTACGT at -120 (score 4.7); TTGTAATATAATTACCT at -69 (score 5.3). Genes: pykA (GHTCC_010100004725): Pyruvate kinase (EC 2.7.1.40).
- GHTCC_010100006532. Site: ATGTAATTTTATTACAA at -117 (score 5.8). Genes: GHTCC_010100006532: Isoamylase protein-like protein.
- ppsA. Site: GTGTAATTTAATTACAG at -151 (score 5.1). Genes: ppsA (GHTCC_010100007992): Phosphoenolpyruvate synthase (EC 2.7.9.2).
- gapA-aldE. Sites: ATGTAATAAAACTACAT at -83 (score 5.5); ATGTAACTTAATTTCAT at -31 (score 4.8). Genes: gapA (GHTCC_010100004770): NAD-dependent glyceraldehyde-3-phosphate dehydrogenase (EC 1.2.1.12); aldE (GHTCC_010100004765): Predicted aldose 1-epimerase.
- zwf-pgl-edd-glk-eda. Site: TTGTAATTTTACTACAA at -98 (score 5.5). Genes: zwf (GHTCC_010100004735): Glucose-6-phosphate 1-dehydrogenase (EC 1.1.1.49); pgl (GHTCC_010100004740): 6-phosphogluconolactonase (EC 3.1.1.31), eukaryotic type; edd (GHTCC_010100004745): Phosphogluconate dehydratase (EC 4.2.1.12); glk (GHTCC_010100004750): Glucokinase (EC 2.7.1.2); eda (GHTCC_010100004755): 2-dehydro-3-deoxyphosphogluconate aldolase (EC 4.1.2.14).
- hexR. Site: TTGTAGTAAAATTACAA at -173 (score 5.5). Genes: hexR (GHTCC_010100004730): Central carbohydrate metabolism transcription regulator HexR, RpiR family.
